SynGO synapse annotation of Syn3
GO-CAM causal activity model. Organism: Mus musculus.
Rationale: Fig 3&4: Synapsin III KO neurons show reduced inhibitory post synaptic currents (reduced IPSC amplitude) and normal glutamatergic EPSC amplitude. The size of the recycling pool of synaptic vesicles was increased, and synaptic depression of EPSCs was reduced. (No data of IPSC depression profile).. Experimental description: Methods: Generation of synapsin III knock-out mice

Annotated activities:
1. activity of Syn3 [cell-based assay, knockout, patch-clamp recording: PMID 12040043]
   part of: synaptic vesicle cycle (occurs in hippocampal formation) [PMID 12040043]

Gene products: Syn3